Scheme showing the activation of the STING pathway by cytosolic DNA and regulation by metformin
Metformin activates the STING/IRF3/IFN-β pathway by inhibiting AKT phosphorylation in pancreatic cancer. Dianyun Ren, et al. Am J Cancer Res. 2020;10(9):2851-2864. PMC7539786, F6

Scheme showing the activation of the STING pathway by cytosolic DNA and regulation by metformin. Cytosolic dsDNA is recognized by cGAS, which leads to the generation of cGAMP. cGAMP binds and activates STING, which then translocate from the ER to perinuclear sites. This translocation results in the recruitment and activation of TBK1 by autophosphorylation. The activation of TBK1 phosphorylates the transcription factor IRF3, which translocates to the nucleus to induce transcription of type I IFN genes. Metformin can suppress the phosphorylation of AKT and promotion the expression of STING, which then further leads to the up-regulation of phosphorylation of IRF3 and the generation of IFN-β.

Candidate Mus musculus genes, from OCR of the figure and alias matching: soo, Cgas, Irf3, Tbk1, Akt1
